A human gene variant entry

Variations
- mutations; OmimVar: 167415

Networks
- TRH-TSH-TH signaling (nt06322)

Diseases
- Congenital nongoitrous hypothyroidism (CHNG) (H00250)

The variant described above: PAX8 mutation
KEGG variant 7849v2, Homo sapiens
Type: Loss of function
Gene: PAX8  paired box 8

References
- Fu C et al. PAX8 pathogenic variants in Chinese patients with congenital hypothyroidism. Clin Chim Acta 450:322-6 (2015) PMID:26362610
- Congdon T et al. A novel mutation (Q40P) in PAX8 associated with congenital hypothyroidism and thyroid hypoplasia: evidence for phenotypic variability in mother and child. J Clin Endocrinol Metab 86:3962-7 (2001) PMID:11502839
- Peters C et al. DIAGNOSIS OF ENDOCRINE DISEASE: Congenital hypothyroidism: update and perspectives Eur J Endocrinol 179:R297-R317 (2018) PMID:30324792
- Vono-Toniolo J and Kopp P. Thyroglobulin gene mutations and other genetic defects associated with congenital hypothyroidism. Arq Bras Endocrinol Metabol 48:70-82 (2004) PMID:15611820
